Candidate Homo sapiens genes, from OCR of the figure and alias matching: ARHGEF11, LETMD1, STAT3, KLF2, GFAP, UBTF, CEBPA

Caption: (a) Day 1- Genes in this network are responsible for cellular development, connective tissue disorder and metabolic disease. (b) Day 3- Genes in this network are responsible for cellular function and maintenance, molecular transport and inflammatory response. Red color indicates induction, while green represents repression; color intensity correlates with fold change.
Paper: Ciliary Neurotrophic Factor Induces Genes Associated with Inflammation and Gliosis in the Retina: A Gene Profiling Study of Flow-Sorted, Müller Cells. Wei Xue, et al. PLoS One. 2011;6(5):e20326. PMC3102695, Figure 5
Pathway figure: Ciliary Neurotrophic Factor Induces Genes Associated with Inflammation and Gliosis in the Retina: A Gene Profiling Study of Flow-Sorted, Müller Cells
